Target: NCAN
Organism: Homo sapiens
Identifier: O14594
Protein name: Neurocan core protein

Regulation collected from pathway and interaction resources:
EGR1 (Early growth response protein 1) induces transcription of NCAN [PAZAR, Pavlidis2021, DoRothEA confidence D; PMID 18556777]
FOXP3 (Forkhead box protein P3) regulates transcription of NCAN [HTRIdb; PMID 20554955]
hsa-miR-24-3p targets the mRNA of NCAN [miRTarBase; PMID 27349868]
Binding partners, no direction known: PTN [HPRD, SPIKE; PMID 9507007, 16713569]

Intercellular roles and location: adhesion, ecm, intracellular, matrix adhesion, secreted